Target: ALKBH3
Organism: Homo sapiens
Identifier: Q96Q83
Protein name: Alpha-ketoglutarate-dependent dioxygenase alkB homolog 3

Regulation collected from pathway and interaction resources:
AR (Androgen receptor) regulates transcription of ALKBH3 [HTRIdb; PMID 20610535]

Intercellular roles and location: intracellular